Transcription factor: gsb-n (gooseberry-neuro)
Species: Drosophila melanogaster
Database: DroID transcription factor to gene interactions

Targets from REDfly-18-JAN-11 (1):
- gsb (gooseberry)

Targets from modENCODE-24-JAN-11 (622):
aay, abd-A, Abd-B, Ac78C, AcCoAS, Ack-like, ACOX1, Act42A, Act5C, Adss, AIF, Alh, alphaTub84B, Amun, Ankle2, anox, Ant2, aop, aos, APC4, aph-1, Art3, AsnS, ATP7, ATP8A,
Atpalpha, ATPsyngamma, AttD, Awh, bab2, Bacc, bap, beta4GalNAcTB, betaTub97EF, bin3, Bka, blot, bnl, bou, brk, Bruce, by, bys, CAHbeta, CalpB, Calr, CAP, Capr, caps, capt,
cbt, CCT5, CCT6, Cdc42, Cdc45, cdm, ced-6, CG10347, CG10405, CG10428, CG10479, CG10492, CG10527, CG10555, CG10654, CG1074, CG10962, CG11127, CG11141, CG11275, CG11679, CG11699, CG11710, CG12299, CG12379,
CG12643, CG12730, CG12818, CG12863, CG12929, CG13185, CG13220, CG13367, CG13373, CG13380, CG13506, CG13690, CG13893, CG13895, CG14324, CG14326, CG14440, CG14441, CG15019, CG15432, CG15601, CG15628, CG15814, CG15908, CG16978,
CG17121, CG1737, CG17726, CG17807, CG18135, CG18507, CG2246, CG2765, CG2865, CG2991, CG30010, CG30065, CG30094, CG30122, CG30389, CG31038, CG31145, CG31248, CG31493, CG31522, CG31523, CG31612, CG31635, CG31643, CG31673,
CG31729, CG32066, CG32115, CG32137, CG32369, CG32425, CG32795, CG33228, CG3386, CG34038, CG34228, CG34293, CG34316, CG3638, CG4174, CG42240, CG42258, CG42353, CG4238, CG42553, CG42554, CG42673, CG43658, CG44838, CG4497,
CG4658, CG4766, CG4806, CG4822, CG5003, CG5149, CG5515, CG5567, CG5846, CG5853, CG5854, CG5910, CG5916, CG5953, CG6006, CG6398, CG6659, CG6693, CG7083, CG7148, CG7215, CG7231, CG7386, CG7694, CG7720,
CG7744, CG8001, CG8003, CG8036, CG8067, CG8195, CG8206, CG8230, CG8281, CG8323, CG8419, CG8490, CG8944, CG9003, CG9062, CG9095, CG9117, CG9171, CG9281, CG9338, CG9410, CG9436, CG9743, CG9747, CG9932,
chas, chb, CheA56a, CHES-1-like, chic, chn, chrb, Cht2, cic, Cka, Cmpk, comm, comm2, Coq2, cora, CoRest, Cpsf100, CR15345, CR30279, CR31292, CrebA, CrebB, CREG, crol, ct,
Ctf4, Ctl2, cuff, CycE, CysRS, Cyt-b5, Cyt-c1, D19A, dally, dap, deltaCOP, Df31, Dfd, Dhc64C, DIP1, dnc, dnr1, Drat, drm, DUBAI, Dus2, Dys, E(spl)m7-HLH, E(spl)mdelta-HLH, east,
EcR, eEF1beta, eEF2, eff, eIF1A, eIF2D, eIF3a, eIF3d1, eIF3k, eIF3m, Eip75B, elav, Elys, EMC10, EMRE, en, EndoGI, EndoU, Ent2, eRF1, ERp60, ERR, Ets21C, eya, eyg,
FASN1, FBgn0000556, FBgn0003328, FBgn0005630, FBgn0015393, FBgn0025286, FBgn0037010, FBgn0050497, FBgn0259700, FBgn0261548, FBgn0262511, FBgn0262735, Fbl6, Fbxl4, Fbxl7, Fcp3C, Fer1HCH, Fer2LCH, fng, fok, for, foxo, fray, fs(1)h, fu,
Gagr, Gale, Gapdh2, Gbs-70E, Gdap2, Gfat2, Gga, GIIIspla2, gish, glec, Gp150, Gpdh1, GstD1, GstE1, GstE11, GstT4, gus, H15, HDAC1, Hecw, Hel25E, Herc4, Hers, Hex-A, hid,
Hmgs, how, Hph, Hr4, Hs6st, Hsc70-4, Hsp110, Idh, Idh3a, INPP5E, insc, IntS3, Ip6k, ITP, Jarid2, jbug, jigr1, JMJD6, jvl, kay, Kcmf1, kdn, Kr, l(1)G0320, l(2)k01209,
l(3)neo38, Lac, Lam, lama, LamC, LanB2, Larp7, LeuRS-m, lin, lin-28, Lk6, LpR2, LysRS, lz, mab-21, MagR, mahe, mahj, mal, mbf1, mbl, Mbs, MED25, Mef2, melt,
metro, Mic26-27, mid, miple2, Mipp2, mlt, Mmp2, mmy, Mnr, Moca-cyp, Moe, Mrp4, mRpL17, mRpL9, mRpS10, mRpS14, mRpS22, mrt, ms(3)K81, msl-2, Msp300, Msr-110, mtgo, mthl5, MTPAP,
mts, mub, mus304, mxc, Myc, Naa15-16, Nagk, ND-18, ND-PDSW, NdufV3, Nep1, noc, Nopp140, nord, Nost, Nplp4, nrv1, nrv2, nsl1, Nt5b, Ntan1, Nubp2, numb, Nup35, O-fut2,
Oatp74D, obst-A, obst-H, oc, Oda, odd, ome, Oscillin, osp, OXA1L, pAbp, Pak, Pak3, PAN3, parvin, Pax, Pbgs, pbl, Pcif1, pcm, Pdcd4, Pde8, pdgy, pea, peb,
pelo, Peritrophin-A, pes, Pfdn6, Pgant1, Pgi, Pgm1, ph-p, Phyhd1, Pi3K92E, Piezo, PIG-K, Pino, Pka-C1, Pka-R2, Pngl, Pof, Polr2A, Polr3D, Poxn, Ppa, Prim1, PRL-1, Prps, prtp,
Prx5, Psi, PTP-ER, Ptpmeg2, Ptx1, pum, PXo, pyd3, Rab3-GAP, RabGGTb, Rack1, Ran, Ranbp21, raw, Rb97D, Rbbp5, Rcd1, rdog, rdx, RfC3, Rgl, RhoGAP18B, RhoGAP5A, RhoL, ringer,
Rip11, rols, RpL12, RpL26, RpL3, RpL36A, RpL8, RpLP1, Rpn8, Rpp21, rpr, RpS11, RpS15, RpS19b, RpS23, RpS28b, RpS6, RpS7, RpS9, RyR, Samuel, Sbat, scyl, sdk, Septin4,
sesB, Sesn, Sf3b3, Sfp24F, sgl, shep, shop, shot, Shrm, sky, SLC5A11, Slik, SLIRP1, slv, sm, smash, Sms, Smyd3, SNF4Agamma, Snoo, sNPF, Snx21, sol, Sox102F, Sox14,
Sox21b, Spag1, spi, spin, spir, spn-D, spoon, Spt7, sqd, Src64B, Srx, sta, stops, sturkopf, stv, Su(z)12, Sumo, sut1, svp, sxc, tacc, Taf11, Taf2, Tailor, tal-1A,
tal-2A, tal-3A, tal-AA, Tango14, tara, Tasp1, tefu, Ten-m, Thor, Tina-1, tio, Tmem18, Tmem214, Tob, Toll-7, TP53INP, Traf6, trc, Treh, trh, Trmt6, trn, Tsp42Eg, Tsp42El, ttk,
Tudor-SN, Ubi-p63E, Ubx, Uch-L5, Ufd4, unc-13, unc-5, und, Usp16-45, Vha16-1, Vha16-5, Vha68-2, vn, Vps39, wake, wash, wech, wrd, wun, yata, yellow-h, yem
